Teniposide Action Pathway
Source: PathBank, through Pathway Commons. Organism: Homo sapiens.
Genes (2): CYP3A4, CYP3A5
Small molecules (2): formaldehyde; teniposide
The pairs below are inferred automatically from reactions and complexes. Any citations are for those, not for the pair itself.

Network:
teniposide is consumed under control of CYP3A4, CYP3A5 [PMID 8114683].
teniposide is used to produce formaldehyde.
CYP3A4 controls production of formaldehyde [PMID 9586962].
CYP3A5 controls production of formaldehyde.